Data on one enzyme class from the literature (BRENDA) (part 2 of 2)
Reaction: gibberellin 20 + 2-oxoglutarate + O2 = gibberellin 1 + succinate + CO2

Chen, Y.; Hou, M.; Liu, L.; Wu, S.; Shen, Y.; Ishiyama, K.; Kobayashi, M.; McCarty, D.R.; Tan, B.C. The maize DWARF1 encodes a gibberellin 3-oxidase and is dual localized to the nucleus and cytosol (2014), Plant Physiol., 166, 2028-2039 .
Organisms: Zea mays
Natural substrates and products: gibberellin 20 + 2-oxoglutarate + O2 -> gibberellin 1 + succinate + CO2; gibberellin 5 + 2-oxoglutarate + O2 -> gibberellin 3 + succinate + CO2; gibberellin 9 + 2-oxoglutarate + O2 -> gibberellin 4 + succinate + CO2
Function: metabolism (predominant enzyme for the last step of bioactive gibberellin production in most organs); physiological function (specific gibberellin production in the stamen primordia in the female floret mediates the suppression of stamen development, resulting in unisexual flowers in maize)
Expression: down-regulated (gibberellin 3 in whole seedlings strongly inhibits ZmGA3ox2 mRNA accumulation, suggesting that ZmGA3ox2 is subject to feedback regulation)
Localisation: cytosol (dual localization to the nucleus and cytosol); nucleus (dual localization to the nucleus and cytosol)
Source tissue: floret (the D1 protein is specifically expressed in the stamen primordia in the female floret); stamen (the D1 protein is specifically expressed in the stamen primordia in the female floret)

Kawai, K.; Takehara, S.; Kashio, T.; Morii, M.; Sugihara, A.; Yoshimura, H.; Ito, A.; Hattori, M.; Toda, Y.; Kojima, M.; Takebayashi, Y.; Furuumi, H.; Nonomura, K.I.; Mikami, B.; Akagi, T.; Sakakibara, H.; Kitano, H.; Matsuoka, M.; Ueguchi-Tanaka, M. Evolutionary alterations in gene expression and enzymatic activities of gibberellin 3-oxidase 1 in Oryza (2022), Commun. Biol., 5, 67 .
Organisms: Oryza sativa Japonica Group
Natural substrates and products: gibberellin 9 + 2-oxoglutarate + O2 -> gibberellin 7 + succinate + CO2
Function: evolution (OsGA3ox1 can produce substantial amounts of GA7 compared to OsGA3ox2. The enzyme activity and gene expression have evolved in a way that is characteristic of the Oryza genus and contribute to their male reproduction ability); physiological function (OsGA3ox1 is the major enzyme catalyzing the synthesis of GA4 and GA7 in rice anthers)
Source tissue: anther (OsGA3ox1 is specifically expressed in the late developmental stages of anthers)
Crystal structure: sitting drop vapor diffusion method at 20°C
Cloning: overexpressed in Escherichia coli Rosetta (DE3) pLysS

Wen, L.; Kong, Y.; Wang, H.; Xu, Y.; Lu, Z.; Zhang, J.; Wang, M.; Wang, X.; Han, L.; Zhou, C. Interaction between the MtDELLA-MtGAF1 complex and MtARF3 mediates transcriptional control of MtGA3ox1 to elaborate leaf margin formation in Medicago truncatula (2021), Plant Cell Physiol., 62, 321-333 .
Organisms: Medicago truncatula
Function: malfunction (loss of function in MtGA3ox1 results in the small plant and lateral organs. Loss of function of MtGA3ox1 disturbs the gibberellic acid biosynthesis and signaling pathway); physiological function (MtGA3ox1 is involved in the development of various organs. It is under the control of MtDELLA1/2/3-MtGAF1 complex dependent feedback regulation)

Yu, K.M.J.; McKinley, B.; Rooney, W.L.; Mullet, J.E. High planting density induces the expression of GA3-oxidase in leaves and GA mediated stem elongation in bioenergy sorghum (2021), Sci. Rep., 11, 46 .
Organisms: Sorghum bicolor
Natural substrates and products: gibberellin 20 + 2-oxoglutarate + O2 -> gibberellin 1 + succinate + CO2
Function: physiological function (increasing planting density induces expression of GA3-oxidase in leaf collar tissue, increasing synthesis of gibberellic acid that stimulates internode elongation)
Expression: up-regulated (expressed about 20fold higher in leaf collar tissue of developing phytomers in plants grown at high vs. low density)
Source tissue: leaf; shoot tip

Enzyme: EC 1.14.11.15: gibberellin 3beta-dioxygenase.
Chen 2014, Protein: Dwarf1 (J9Z485)
Chen 2014, Names used: DWARF1 D1 protein; GA3ox; ZmGA3ox2
Kawai 2022, Protein: GA3OX1 (Q6AT12) (L. Nipponbare)
Kawai 2022, Names used: gibberellin 3-oxidase 1; OsGA3ox1
Wen 2021, Protein: ecotype R108
Wen 2021, Names used: GA3-oxidase 1; MtGA3ox1; SSL
Yu 2021, Protein: hybrid TX08001
Yu 2021, Names used: SbGA3ox2